superpathway of pyrimidine ribonucleotides de novo biosynthesis
GO-CAM causal activity model. Organism: Saccharomyces cerevisiae S288C.

Activities in causal order:
1. carbamoyl-phosphate synthase (glutamine-hydrolyzing) activity, enabled by URA2 [automatically integrated combinatorial: GO_REF:0000123]
   water + hydrogencarbonate + ATP(4-) + L-glutamine zwitterion => hydron + L-glutamate(1-) + hydrogenphosphate + ADP(3-) + carbamoyl phosphate(2-) [GO_REF:0000123]
   occurs in: cytosol [GO_REF:0000123]
   part of: pyrimidine ribonucleotide biosynthetic process [GO_REF:0000123]
   provides input for step 2 (URA2 aspartate carbamoyltransferase activity) [automatically integrated combinatorial: GO_REF:0000123]

2. aspartate carbamoyltransferase activity, enabled by URA2 [automatically integrated combinatorial: GO_REF:0000123]
   L-aspartate(1-) + carbamoyl phosphate(2-) => hydron + N-carbamoyl-L-aspartate(2-) + hydrogenphosphate [GO_REF:0000123]
   occurs in: cytosol [GO_REF:0000123]
   part of: pyrimidine ribonucleotide biosynthetic process [GO_REF:0000123]
   provides input for step 3 (URA4 dihydroorotase activity) [automatically integrated combinatorial: GO_REF:0000123]

3. dihydroorotase activity, enabled by URA4 [automatically integrated combinatorial: GO_REF:0000123]
   hydron + N-carbamoyl-L-aspartate(2-) => water + (S)-dihydroorotate [GO_REF:0000123]
   occurs in: cytosol [GO_REF:0000123]
   part of: pyrimidine ribonucleotide biosynthetic process [GO_REF:0000123]
   provides input for step 4 (URA1 dihydroorotate dehydrogenase (fumarate) activity) [automatically integrated combinatorial: GO_REF:0000123]

4. dihydroorotate dehydrogenase (fumarate) activity, enabled by URA1 [automatically integrated combinatorial: GO_REF:0000123]
   fumarate(2-) + (S)-dihydroorotate => succinate(2-) + orotate [GO_REF:0000123]
   occurs in: cytosol [GO_REF:0000123]
   part of: pyrimidine ribonucleotide biosynthetic process [GO_REF:0000123]
   provides input for step 6 (URA5 orotate phosphoribosyltransferase activity) [automatically integrated combinatorial: GO_REF:0000123]; step 5 (URA10 orotate phosphoribosyltransferase activity) [automatically integrated combinatorial: GO_REF:0000123]

5. orotate phosphoribosyltransferase activity, enabled by URA10 [automatically integrated combinatorial: GO_REF:0000123]
   orotate + 5-O-phosphonato-alpha-D-ribofuranosyl diphosphate(5-) => orotidine 5'-phosphate(3-) + diphosphoric acid [GO_REF:0000123]
   occurs in: cytosol [GO_REF:0000123]
   part of: pyrimidine ribonucleotide biosynthetic process [GO_REF:0000123]
   provides input for step 7 (URA3 orotidine-5'-phosphate decarboxylase activity) [automatically integrated combinatorial: GO_REF:0000123]

6. orotate phosphoribosyltransferase activity, enabled by URA5 [automatically integrated combinatorial: GO_REF:0000123]
   orotate + 5-O-phosphonato-alpha-D-ribofuranosyl diphosphate(5-) => diphosphoric acid + orotidine 5'-phosphate(3-) [GO_REF:0000123]
   occurs in: cytosol [GO_REF:0000123]
   part of: pyrimidine ribonucleotide biosynthetic process [GO_REF:0000123]
   provides input for step 7 (URA3 orotidine-5'-phosphate decarboxylase activity) [automatically integrated combinatorial: GO_REF:0000123]

7. orotidine-5'-phosphate decarboxylase activity, enabled by URA3 [automatically integrated combinatorial: GO_REF:0000123]
   hydron + orotidine 5'-phosphate(3-) => carbon dioxide + uridine 5'-monophosphate(2-) [GO_REF:0000123]
   occurs in: cytosol [GO_REF:0000123]
   part of: pyrimidine ribonucleotide biosynthetic process [GO_REF:0000123]
   provides input for step 8 (URA6 obsolete (d)CMP kinase activity) [automatically integrated combinatorial: GO_REF:0000123]

8. obsolete (d)CMP kinase activity, enabled by URA6 [automatically integrated combinatorial: GO_REF:0000123]
   ATP(4-) + uridine 5'-monophosphate(2-) => ADP(3-) + UDP(3-) [GO_REF:0000123]
   occurs in: cytosol [GO_REF:0000123]
   part of: pyrimidine ribonucleotide biosynthetic process [GO_REF:0000123]
   provides input for step 9 (YNK1 nucleoside diphosphate kinase activity) [automatically integrated combinatorial: GO_REF:0000123]

9. nucleoside diphosphate kinase activity, enabled by YNK1 [automatically integrated combinatorial: GO_REF:0000123]
   ATP(4-) + UDP(3-) => ADP(3-) + UTP(4-) [GO_REF:0000123]
   occurs in: cytosol [GO_REF:0000123]
   part of: pyrimidine ribonucleotide biosynthetic process [GO_REF:0000123]
   provides input for step 11 (URA7 CTP synthase activity) [automatically integrated combinatorial: GO_REF:0000123]; step 10 (URA8 CTP synthase activity) [automatically integrated combinatorial: GO_REF:0000123]

10. CTP synthase activity, enabled by URA8 [automatically integrated combinatorial: GO_REF:0000123]
   UTP(4-) + ATP(4-) + water + L-glutamine zwitterion => CTP(4-) + ADP(3-) + L-glutamate(1-) + hydrogenphosphate + hydron [GO_REF:0000123]
   occurs in: cytosol [GO_REF:0000123]
   part of: pyrimidine ribonucleotide biosynthetic process [GO_REF:0000123]

11. CTP synthase activity, enabled by URA7 [automatically integrated combinatorial: GO_REF:0000123]
   water + ATP(4-) + UTP(4-) + L-glutamine zwitterion => hydron + L-glutamate(1-) + CTP(4-) + hydrogenphosphate + ADP(3-) [GO_REF:0000123]
   occurs in: cytosol [GO_REF:0000123]
   part of: pyrimidine ribonucleotide biosynthetic process [GO_REF:0000123]

Gene products: URA1, URA10, URA2, URA3, URA4, URA5, URA6, URA7, URA8, YNK1